Organism: Homo sapiens
Category: Metabolic

Summary
Metabolites of Bifonazole are predicted with biotransformer.

Proteins
Cytochrome P450 3A4 (CYP3A4, P08684)

Compounds and other labels in the diagram
Bifonazole; Liver

References
PMID 35536252, PMID 11181494, PMID 3460094, PMID 3267210

Pathway: Bifonazole Predicted Metabolism Pathway (SMP0174570, PW176245)